Reaction: (2R,3R)-dihydrokaempferol + a reduced flavin + O2 = (2R,3R)-dihydroquercetin + an oxidized flavin + H2O
Not balanced or not checked.
Compounds:
- (2R,3R)-dihydrokaempferol (MNXM1125; chebi:15401), C15H12O6, charge 0, SMILES O=C1C2=C(O)C=C(O)C=C2O[C@H](C2=CC=C(O)C=C2)[C@H]1O
- a reduced flavin (MNXM728238; chebi:62787), C12H11N4O2*, charge 0, SMILES [*]N1C2=CC(C)=C(C)C=C2NC2=C1NC(=O)NC2=O
- O2 (MNXM735438; chebi:15379), O2, charge 0, SMILES O=O
- (2R,3R)-dihydroquercetin (MNXM1370060; chebi:17948), C15H12O7, charge 0, SMILES O=C1C2=C(O)C=C(O)C=C2O[C@H](C2=CC=C(O)C(O)=C2)[C@H]1O
- an oxidized flavin (MNXM729100; chebi:60531), C12H8N4O2*, charge -1, SMILES [*]N1C2=CC(C)=C(C)C=C2N=C2C(=O)[N-]C(=O)N=C21
- H2O (WATER; mnx:WATER), H2O, charge 0, SMILES [H]O[H]

The same reaction in each source database:
- MetaCyc: (+)-dihydrokaempferol + a reduced [NADPH-hemoprotein reductase] + dioxygen => (+)-taxifolin + an oxidized [NADPH-hemoprotein reductase] + H2O + H+

Names: flavonoid 3'-monooxygenase
EC numbers: 1.14.14.82 (flavonoid 3'-monooxygenase)
Source identifiers: MetaCyc RXN-525
MetaNetX MNXR148026
